# IL21R
Type: protein
Organism: Homo sapiens
Identifier: Q9HBE5
Protein name: Interleukin-21 receptor

Targets:
- IL21R up-regulates STAT3 (indirect). PMID 15667561
- IL21R up-regulates JAK1 by binding. PMID 12093291
- IL21R up-regulates JAK3 by binding. PMID 12093291